Prestin (gene SLC26A5, UniProt P58743, HMDBP07429, locus 7q22.1); also called Solute carrier family 26 member 5

Organism: Homo sapiens
Location: Cell membrane; Multi-pass membrane protein
General function: Involved in secondary active sulfate transmembrane transporter activity
Specific function: Motor protein that converts auditory stimuli to length changes in outer hair cells and mediates sound amplification in the mammalian hearing organ. Prestin is a bidirectional voltage- to-force converter, it can operate at microsecond rates. It uses cytoplasmic anions as extrinsic voltage sensors, probably chloride and bicarbonate. After binding to a site with millimolar affinity, these anions are translocated across the membrane in response to changes in the transmembrane voltage. They move towards the extracellular surface following hyperpolarization, and towards the cytoplasmic side in response to depolarization. As a consequence, this translocation triggers conformational changes in the protein that ultimately alter its surface area in the plane of the plasma membrane. The area decreases when the anion is near the cytoplasmic face of the membrane (short state), and increases when the ion has crossed the membrane to the outer surface (long state). So, it acts as an incomplete transporter. It swings anions across the membrane, but does not allow these anions to dissociate and escape to the extracellular space. Salicylate, an inhibitor of outer hair cell motility, acts as competitive antagonist at the prestin anion-binding site
Domains: STAS (PF01740), Sulfate_transp (PF00916)

Associated metabolites
Hydrogen carbonate; Chloride ion

Gene Ontology
Component: cell part; membrane; membrane part; intrinsic to membrane; integral to membrane
Function: transporter activity; secondary active sulfate transmembrane transporter activity; sulfate transmembrane transporter activity; inorganic anion transmembrane transporter activity; anion transmembrane transporter activity; ion transmembrane transporter activity; substrate-specific transmembrane transporter activity; transmembrane transporter activity
Process: sulfate transport; inorganic anion transport; transmembrane transport; anion transport; ion transport; transport; establishment of localization

References
PMID 12853948, PMID 12719379